References for The Ryanodine-Inositol 1,4,5-triphosphate Receptor Ca2+ Channel (RIR-CaC) Family (TC 1.A.3)
============================================================

and Plattner H. (2015). Molecular aspects of calcium signalling at the crossroads of unikont and bikont eukaryote evolution--the ciliated protozoan Paramecium in focus. Cell Calcium. 57(3):174-85.
Baker, M.R., G. Fan, A.B. Seryshev, M.A. Agosto, M.L. Baker, and I.I. Serysheva. (2021). Cryo-EM structure of type 1 IPR channel in a lipid bilayer. Commun Biol 4: 625.
Baylis, H.A. and R.P. Vázquez-Manrique. (2012). Genetic analysis of IP3 and calcium signalling pathways in C. elegans. Biochim. Biophys. Acta. 1820: 1253-1268.
Bedetta, M., P. Pizzo, and A. Lia. (2025). The Multifaceted Role of P2X7R in Microglia and Astrocytes. Neurochem Res 50: 239.
Beijer, D., M.F. Dohrn, A. Rebelo, M.C. Danzi, B.R. Grosz, M. Ellis, K.R. Kumar, S. Vucic, H. Vais, J.S. Weissenrieder, O. Lunko, U. Paudel, L.C. Simpson, V. Camarena, J. Raposo, M. Saporta, Y. Arcia, I. Xu, S. Feely, C.J. Record, J. Blake, M.M. Reilly, S.S. Scherer, M. Kennerson, Y.C. Lee, J.K. Foskett, M.E. Shy, and S. Zuchner. (2025). A recurrent missense variant in ITPR3 causes demyelinating Charcot-Marie-Tooth with variable severity. Brain 148: 227-237.
Beutner, G., V.K. Sharma, D.R. Giovannucci, D.I. Yule and S.-S. Sheu (2001). Identification of a ryanodine receptor in rat heart mitochondria. J. Biol. Chem. 276: 21482-21488.
Bosanac, I., J.-R. Alattia, T.K. Mal, J. Chan, S. Talarico, F.K. Tong, K.I. Tong, F. Yoshikawa, T. Furuichi, M. Iwai, T. Michikawa, K. Mikoshiba, and M. Ikura. (2002). Structure of the inositol 1,4,5-trisphosphate receptor binding core in complex with its ligand. Nature 420: 696-700.
Chelu, M.G., and X.H. Wehrens. (2007). Sarcoplasmic reticulum calcium leak and cardiac arrhythmias. Biochem. Soc. Trans. 35: 952-956.
Chen, W. and M. Kudryashev. (2020). Structure of RyR1 in native membranes. EMBO Rep 21: e49891.
Dal Santo, P., M.A. Logan, A.D. Chisholm, and E.M. Jorgensen. (1999). The inositol trisphosphate receptor regulates a 50-second behavioral rhythm in C. elegans. Cell 98: 757-767.
Deb, A., B.D. Tow, Y. Qing, M. Walker, E.R. Hodges, J.A. Stewart, Jr, B.C. Knollmann, Y. Zheng, Y. Wang, and B. Liu. (2023). Genetic Inhibition of Mitochondrial Permeability Transition Pore Exacerbates Ryanodine Receptor 2 Dysfunction in Arrhythmic Disease. Cells 12:.
des Georges, A., O.B. Clarke, R. Zalk, Q. Yuan, K.J. Condon, R.A. Grassucci, W.A. Hendrickson, A.R. Marks, and J. Frank. (2016). Structural Basis for Gating and Activation of RyR1. Cell 167: 145-157.e17.
Ditzel, R.M., Jr, R.H. Walker, M.J. Nirenberg, A.M. Tetlow, K. Farrell, K.J. Lind-Watson, E.L. Thorn, D.K. Dangoor, R. Gordon, C. De Sanctis, B. Barton, B.I. Karp, A. Kirby, D.J. Lett, K. Mente, D.K. Simon, A. Velayos-Baeza, G. Miltenberger-Miltenyi, J. Humphrey, and J.F. Crary. (2023). An Autopsy Series of Seven Cases of VPS13A Disease (Chorea-Acanthocytosis). Mov Disord 38: 2163-2172.
Docampo R., Moreno SN. and Plattner H. (2014). Intracellular calcium channels in protozoa. Eur J Pharmacol. 739:4-18.
Du, G.G., B. Sandhu, B.K. Khanna, Z.H. Guo, and D.H. MacLennan. (2002). Topology of the Ca2+ release channel of skeletal muscle sarcoplasmic reticulum (RyR1). Proc. Natl. Acad. Sci. USA 99: 16725-16730.
Efremov, R.G., A. Leitner, R. Aebersold, and S. Raunser. (2015). Architecture and conformational switch mechanism of the ryanodine receptor. Nature 517: 39-43.
Fukuda, M., T. Yamamoto, S. Nishimura, T. Kato, W. Murakami, A. Hino, M. Ono, H. Tateishi, T. Oda, S. Okuda, S. Kobayashi, N. Koseki, H. Kyushiki, and M. Yano. (2014). Enhanced binding of calmodulin to RyR2 corrects arrhythmogenic channel disorder in CPVT-associated myocytes. Biochem. Biophys. Res. Commun. 448: 1-7.
Gaburjakova, M., J. Gaburjakova, S. Reiken, F. Huang, S.O. Marx, N. Rosemblit and A.R. Marks (2001). FKBP12 binding modulates ryanodine receptor channel gating. J. Biol. Chem. 276: 16931-16935.
Gao, S., D.J. Sandstrom, H.E. Smith, B. High, J.W. Marsh, and H.A. Nash. (2013). Drosophila ryanodine receptors mediate general anesthesia by halothane. Anesthesiology 118: 587-601.
Gao, X., C.G. Bonzerato, and R.J.H. Wojcikiewicz. (2022). Binding of the erlin1/2 complex to the third intralumenal loop of IPR1 triggers its ubiquitin-proteasomal degradation. J. Biol. Chem. 298: 102026. [Epub: Ahead of Print]
George, C.H., H. Jundi, N.L. Thomas, M. Scoote, N. Walters, A.J. Williams, and F.A. Lai. (2004). Ryanodine receptor regulation by intramolecular interaction between cytoplasmic and transmembrane domains. Mol. Biol. Cell 15: 2627-2638.
Godbout, K., M. Dugas, S.R. Reiken, S. Ramezani, A. Falle, J. Rousseau, A.E. Wronska, G. Lamothe, G. Canet, Y. Lu, E. Planel, A.R. Marks, and J.P. Tremblay. (2025). Universal Prime Editing Therapeutic Strategy for RyR1-Related Myopathies: A Protective Mutation Rescues Leaky RyR1 Channel. Int J Mol Sci 26:.
Gomez, A.C., T.W. Holford, and N. Yamaguchi. (2016). Malignant Hyperthermia-Associated Mutations in S2-S3 Cytoplasmic Loop of Type 1 Ryanodine Receptor Calcium Channel Impair Calcium-Dependent Inactivation. Am. J. Physiol. Cell Physiol. ajpcell.00134.2016. [Epub: Ahead of Print]
Gouriou, Y., F. Gonnot, M. Wehbi, C. Brun, L. Gomez, and G. Bidaux. (2023). High-sensitivity calcium biosensor on the mitochondrial surface reveals that IP3R channels participate in the reticular Ca2+ leak towards mitochondria. PLoS One 18: e0285670.
Gower, N.J., D.S. Walker, and H.A. Baylis. (2005). Inositol 1,4,5-trisphosphate signaling regulates mating behavior in Caenorhabditis elegans males. Mol. Biol. Cell 16: 3978-3986.
Hamada, T., Y. Sakube, J. Ahnn, D.H. Kim, and H. Kagawa. (2002). Molecular dissection, tissue localization and Ca2+ binding of the ryanodine receptor of Caenorhabditis elegans. J. Mol. Biol. 324: 123-135.
Hasan, G. and M. Rosbash. (1992). Drosophila homologues of two mammalian Ca2+-release channels: identification and expression patterns of the inositol 1,4,5-triphosphate and the ryanodine receptor genes. Development 116: 967-975.
Hori, A., H. Inaba, T. Hato, K. Tanaka, S. Sato, M. Okamoto, Y. Horiuchi, F.J. Paran, Y. Tabe, S. Mori, C. Rosales, W. Akamatsu, T. Murayama, N. Kurebayashi, T. Sakurai, T. Ai, and T. Miida. (2024). Carvedilol suppresses ryanodine receptor-dependent Ca2+ bursts in human neurons bearing PSEN1 variants found in early onset Alzheimer''s disease. PLoS One 19: e0291887.
Hurley, M.E., S.S. Shah, T.M.D. Sheard, H.M. Kirton, D.S. Steele, N. Gamper, and I. Jayasinghe. (2023). Super-Resolution Analysis of the Origins of the Elementary Events of ER Calcium Release in Dorsal Root Ganglion Neuron.s. Cells 13:.
Jones, P.P., X. Meng, B. Xiao, S. Cai, J. Bolstad, T. Wagenknecht, Z. Liu, and S.R. Chen. (2008). Localization of PKA phosphorylation site, Ser(2030), in the three-dimensional structure of cardiac ryanodine receptor. Biochem. J. 410: 261-270.
Kallas, D., J.D. Roberts, S. Sanatani, and T.M. Roston. (2023). Calcium Release Deficiency Syndrome: A New Inherited Arrhythmia Syndrome. Card Electrophysiol Clin 15: 319-329.
Kampfer, A.J. and E.M. Balog. (2021). Electrical polarity-dependent gating and a unique subconductance of RyR2 induced by S-adenosyl methionine via the ATP binding site. J Biochem. [Epub: Ahead of Print]
Kanaya, H.J., K. Kuwajima, Y. Ito, Y. Shinohara, Y. Okubo, S. Shiono, F. Tatsuki, R.I. Ohno, H. Ukai, M. Ukai-Tadenuma, K. Sumiyama, H. Fujishima, R.G. Yamada, D. Tone, H. Kiyonari, M. Kikuchi, T. Umehara, T. Murayama, K. Kanemaru, M. Iino, K.L. Ode, T. Hirokawa, and H.R. Ueda. (2025). Isoflurane activates the type 1 ryanodine receptor to induce anesthesia in mice. PLoS Biol 23: e3003172.
Kato, K., S. Kiyonaka, Y. Sawaguchi, M. Tohnishi, T. Masaki, N. Yasokawa, Y. Mizuno, E. Mori, K. Inoue, I. Hamachi, H. Takeshima, and Y. Mori. (2009). Molecular characterization of flubendiamide sensitivity in the lepidopterous ryanodine receptor Ca2+ release channel. Biochemistry 48: 10342-10352.
Keehan, L., M.M. Jiang, X. Li, R. Marom, H. Dai, D. Murdock, P. Liu, J.V. Hunter, J.D. Heaney, L. Robak, L. Emrick, T. Lotze, L.S. Blieden, , R.A. Lewis, A.V. Levin, J. Capasso, W.J. Craigen, J.A. Rosenfeld, B. Lee, and L.C. Burrage. (2021). A novel de novo intronic variant in ITPR1 causes Gillespie syndrome. Am J Med Genet A. [Epub: Ahead of Print]
Ladenburger, E.M. and H. Plattner. (2011). Calcium-release channels in paramecium. Genomic expansion, differential positioning and partial transcriptional elimination. PLoS One 6: e27111.
Ladenburger, E.M., I. Korn, N. Kasielke, T. Wassmer, and H. Plattner. (2006). An Ins(1,4,5)P3 receptor in Paramecium is associated with the osmoregulatory system. J Cell Sci 119: 3705-3717.
Ladenburger, E.M., I.M. Sehring, I. Korn, and H. Plattner. (2009). Novel types of Ca2+ release channels participate in the secretory cycle of Paramecium cells. Mol. Cell Biol. 29: 3605-3622.
Laver, D.R., T. Hamada, J.D. Fessenden, and N. Ikemoto. (2007). The ryanodine receptor pore blocker neomycin also inhibits channel activity via a previously undescribed high-affinity Ca2+ binding site. J. Membr. Biol. 220: 11-20.
Lee, A.G. (1996). The ryanodine receptor. In: Biomembranes, Vol. 6, Transmembrane Receptors and Channels (A.G. Lee, ed.), JAI Press, Denver, CO., pp. 291-326.
Li, J., D. Xu, C. Shi, C. Cheng, Z. Xu, X. Gao, and Y. Cheng. (2024). Alarin regulates RyR2 and SERCA2 to improve cardiac function in heart failure with preserved ejection fraction. Eur J Histochem 68:.
Lin, L., C. Wang, W. Wang, H. Jiang, T. Murayama, T. Kobayashi, H. Hadiatullah, Y.S. Chen, S. Wu, Y. Wang, H. Korza, Y. Gu, Y. Zhang, J. Du, F. Van Petegem, and Z. Yuchi. (2024). Cryo-EM structures of ryanodine receptors and diamide insecticides reveal the mechanisms of selectivity and resistance. Nat Commun 15: 9056.
Lin, L., Z. Hao, P. Cao, and Z. Yuchi. (2019). Homology modeling and docking study of diamondback moth ryanodine receptor reveals the mechanisms for channel activation, insecticide binding and resistance. Pest Manag Sci. [Epub: Ahead of Print]
Liu, Y., S. Reiken, H. Dridi, Q. Yuan, K.S. Mohammad, T. Trivedi, M.C. Miotto, K. Wedderburn-Pugh, L. Sittenfeld, Y. Kerley, J.A. Meyer, J.S. Peters, S.C. Persohn, A.A. Bedwell, L.L. Figueiredo, S. Suresh, Y. She, R.K. Soni, P.R. Territo, A.R. Marks, and T.A. Guise. (2023). Targeting ryanodine receptor type 2 to mitigate chemotherapy-induced neurocognitive impairments in mice. Sci Transl Med 15: eadf8977.
Lur, G., M.W. Sherwood, E. Ebisui, L. Haynes, S. Feske, R. Sutton, R.D. Burgoyne, K. Mikoshiba, O.H. Petersen, and A.V. Tepikin. (2011). InsP₃receptors and Orai channels in pancreatic acinar cells: co-localization and its consequences. Biochem. J. 436: 231-239.
Mei, W., G. Yang, G. Ye, Y. Yang, and Y. Wu. (2025). Differential contributions of the ryanodine receptor I4723M and I4723K mutations to diamide resistance in Spodoptera litura. Pestic Biochem Physiol 208: 106292.
Meissner, G. (2017). The structural basis of ryanodine receptor ion channel function. J Gen Physiol. [Epub: Ahead of Print]
Meng, X., G. Wang, C. Viero, Q. Wang, W. Mi, X.D. Su, T. Wagenknecht, A.J. Williams, Z. Liu, and C.C. Yin. (2009). CLIC2-RyR1 interaction and structural characterization by cryo-electron microscopy. J. Mol. Biol. 387: 320-334.
Michikawa, T., H. Hamanake, H. Otsu, A. Yamamoto, A. Miyawaki, T. Furuichi, Y. Tashiro and K. Mikoshiba (1994). Transmembrane topology and sites of N-glycosylation of inositol 1,4,5-triphosphate receptor. J. Biol. Chem. 269: 9184-9189.
Mikoshiba, K. (2012). The Discovery and Structural Investigation of the IP(3) Receptor and the Associated IRBIT Protein. Adv Exp Med Biol 740: 281-304.
Mikoshiba, K., T. Furuichi, and A. Miyawaki (1996). IP3-sensitive calcium channel. J. Biochem. Biomem. 6: 273-289.
Mio, K., T. Ogura, and C. Sato. (2008). Structure of six-transmembrane cation channels revealed by single-particle analysis from electron microscopic images. J Synchrotron Radiat 15: 211-214.
Murayama, T., Y. Otori, N. Kurebayashi, T. Yamazawa, H. Oyamada, T. Sakurai, and H. Ogawa. (2024). Dual role of the S5 segment in type 1 ryanodine receptor channel gating. Commun Biol 7: 1108.
Peng, W., H. Shen, J. Wu, W. Guo, X. Pan, R. Wang, S.R. Chen, and N. Yan. (2016). Structural basis for the gating mechanism of the type 2 ryanodine receptor RyR2. Science. [Epub: Ahead of Print]
Perry, J.L., F.J. Scribano, J.T. Gebert, K.A. Engevik, J.M. Ellis, and J.M. Hyser. (2023). The Inositol Trisphosphate Receptor (IP R) is Dispensable for Rotavirus-induced Ca Signaling and Replication but Critical for Paracrine Ca Signals that Prime Uninfected Cells for Rapid Virus Spread. bioRxiv.
Perry, J.L., F.J. Scribano, J.T. Gebert, K.A. Engevik, J.M. Ellis, and J.M. Hyser. (2024). Host IPR channels are dispensable for rotavirus Ca signaling but critical for intercellular Ca waves that prime uninfected cells for rapid virus spread. mBio 15: e0214523.
Plattner, H., I.M. Sehring, I.K. Mohamed, K. Miranda, W. De Souza, R. Billington, A. Genazzani, and E.M. Ladenburger. (2012). Calcium signaling in closely related protozoan groups (Alveolata): non-parasitic ciliates (Paramecium, Tetrahymena) vs. parasitic Apicomplexa (Plasmodium, Toxoplasma). Cell Calcium 51: 351-382.
Reilly-O''Donnell, B., G.B. Robertson, A. Karumbi, C. McIntyre, W. Bal, M. Nishi, H. Takeshima, A.J. Stewart, and S.J. Pitt. (2017). Dysregulated Zn2+ homeostasis impairs cardiac type-2 ryanodine receptor and mitsugumin 23 functions, leading to sarcoplasmic reticulum Ca2+ leakage. J. Biol. Chem. [Epub: Ahead of Print]
Ren, H., H. Zhang, R. Ni, Y. Li, L. Li, W. Wang, Y. Tian, B. Pang, and Y. Tan. (2022). Detection of ryanodine receptor G4911E and I4754M mutation sites and analysis of binding modes of diamide insecticides with RyR on (Coleoptera: Chrysomelidae). Front Physiol 13: 1107045.
Richardson, E., B.J. Troczka, O. Gutbrod, U. Ebbinghaus-Kintscher, M.S. Williamson, C.H. George, R. Nauen, and T.G.E. Davies. (2021). Chimeric Investigations into the Diamide Binding Site on the Lepidopteran Ryanodine Receptor. Int J Mol Sci 22:.
Saier, M.H., Jr., B.H. Eng, S. Fard, J. Garg, D.A. Haggerty, W.J. Hutchinson, D.L. Jack, E.C. Lai, H.J. Liu, D.P. Nusinew, A.M. Omar, S.S. Pao, I.T. Paulsen, J.A. Quan, M. Sliwinski, T.-T. Tseng, S. Wachi and G.B. Young (1999). Phylogenetic characterization of novel transport protein families revealed by genome analyses. Biochem. Biophys. Acta 1422: 1-56.
Salvage, S.C., C.L. Huang, J.A. Fraser, and A.F. Dulhunty. (2022). How does flecainide impact RyR2 channel function? J Gen Physiol 154:.
Samsó, M. (2016). A Guide to the 3D Structure of the Ryanodine Receptor Type 1 by cryoEM. Protein. Sci. [Epub: Ahead of Print]
Samurkas, A., X. Fan, D. Ma, R. Sundarraj, L. Lin, L. Yao, R. Ma, H. Jiang, P. Cao, Q. Gao, and Z. Yuchi. (2020). Discovery of Potential Species-Specific Green Insecticides Targeting the Lepidopteran Ryanodine Receptor. J Agric Food Chem. [Epub: Ahead of Print]
Sanchez, C., C. Berthier, B. Allard, J. Perrot, C. Bouvard, H. Tsutsui, Y. Okamura, and V. Jacquemond. (2018). Tracking the sarcoplasmic reticulum membrane voltage in muscle with a FRET biosensor. J Gen Physiol 150: 1163-1177.
Schug, Z.T., P.C. da Fonseca, C.D. Bhanumathy, L. Wagner, 2nd, X. Zhang, B. Bailey, E.P. Morris, D.I. Yule, and S.K. Joseph. (2008). Molecular characterization of the inositol 1,4,5-trisphosphate receptor pore-forming segment. J. Biol. Chem. 283: 2939-2948.
Scriven, D.R.L., A.B. Johnsen, P. Asghari, K.C. Chou, and E.D.W. Moore. (2023). Cardiomyocyte ryanodine receptor clusters expand and coalesce after application of isoproterenol. J Gen Physiol 155:.
Seo, M.D., S. Velamakanni, N. Ishiyama, P.B. Stathopulos, A.M. Rossi, S.A. Khan, P. Dale, C. Li, J.B. Ames, M. Ikura, and C.W. Taylor. (2012). Structural and functional conservation of key domains in InsP3 and ryanodine receptors. Nature 483: 108-112.
Shi, J.L., L. Fu, and W.D. Wang. (2015). High expression of inositol 1,4,5-trisphosphate receptor, type 2 (ITPR2) as a novel biomarker for worse prognosis in cytogenetically normal acute myeloid leukemia. Oncotarget 6: 5299-5309.
Shirvanyants, D., S. Ramachandran, Y. Mei, L. Xu, G. Meissner, and N.V. Dokholyan. (2014). Pore dynamics and conductance of RyR1 transmembrane domain. Biophys. J. 106: 2375-2384.
Sorrentino, V. (2022). RYR1-related myopathies: Expanding the spectrum of morphological presentation. J Gen Physiol 154:.
Subedi, K.P., T.D. Singh, J.C. Kim, and S.H. Woo. (2012). Cloning and expression of a new inositol 1,4,5-trisphosphate receptor type 1 splice variant in adult rat atrial myocytes. Cell Mol Biol Lett 17: 124-135.
Subramanian, M., S. Jayakumar, S. Richhariya, and G. Hasan. (2013). Loss of IP3 receptor function in neuropeptide secreting neurons leads to obesity in adult Drosophila. BMC Neurosci 14: 157.
Sun, L., J. Shay, M. McLoed, K. Roodhouse, S.H. Chung, C.M. Clark, J.K. Pirri, M.J. Alkema, and C.V. Gabel. (2014). Neuron.al regeneration in C. elegans requires subcellular calcium release by ryanodine receptor channels and can be enhanced by optogenetic stimulation. J. Neurosci. 34: 15947-15956.
Sun, Q.A., D.T. Hess, L. Nogueira, S. Yong, D.E. Bowles, J. Eu, K.R. Laurita, G. Meissner, and J.S. Stamler. (2011). Oxygen-coupled redox regulation of the skeletal muscle ryanodine receptor-Ca2+ release channel by NADPH oxidase 4. Proc. Natl. Acad. Sci. USA 108: 16098-16103.
Sun, Z. and H. Xu. (2019). Ryanodine Receptors for Drugs and Insecticides: An Overview. Mini Rev Med Chem 19: 22-33.
Takenaka, M., M. Kodama, T. Murayama, M. Ishigami-Yuasa, S. Mori, R. Ishida, J. Suzuki, K. Kanemaru, M. Sugihara, M. Iino, A. Miura, H. Nishio, S. Morimoto, H. Kagechika, T. Sakurai, and N. Kurebayashi. (2023). Screening for Novel Type 2 Ryanodine Receptor Inhibitors by Endoplasmic Reticulum Ca Monitoring. Mol Pharmacol 104: 275-286.
Tang, Z., Y. Ding, R. Zhang, M. Zhang, Q. Guan, L. Zhang, H. Wang, Y. Chen, R. Jiang, W. Zhang, and J. Wang. (2022). Genetic polymorphisms of Ca transport proteins and molecular chaperones in mitochondria-associated endoplasmic reticulum membrane and non-alcoholic fatty liver disease. Front Endocrinol (Lausanne) 13: 1056283.
Tao, Y., S. Gutteridge, E.A. Benner, L. Wu, D.F. Rhoades, M.D. Sacher, M.A. Rivera, J. Desaeger, and D. Cordova. (2013). Identification of a critical region in the Drosophila ryanodine receptor that confers sensitivity to diamide insecticides. Insect Biochem Mol Biol 43: 820-828.
Thomas, N.L., C.H. George, A.J. Williams, and F.A. Lai. (2007). Ryanodine receptor mutations in arrhythmias: advances in understanding the mechanisms of channel dysfunction. Biochem. Soc. Trans. 35:946-951.
Thomas-Virnig, C.L., P.A. Sims, J.S. Simske, and J. Hardin. (2004). The inositol 1,4,5-trisphosphate receptor regulates epidermal cell migration in Caenorhabditis elegans. Curr. Biol. 14: 1882-1887.
Tolonen, J.P., R. Parolin Schnekenberg, S. McGowan, D. Sims, M. McEntagart, F. Elmslie, D. Shears, H. Stewart, G.K. Tofaris, T. Dabir, P.J. Morrison, D. Johnson, M. Hadjivassiliou, S. Ellard, C. Shaw-Smith, A. Znaczko, A. Dixit, M. Suri, A. Sarkar, R.E. Harrison, G. Jones, H. Houlden, G. Ceravolo, J. Jarvis, J. Williams, M.E. Shanks, P. Clouston, J. Rankin, L. Blumkin, T. Lerman-Sagie, P. Ponger, S. Raskin, K. Granath, J. Uusimaa, H. Conti, E. McCann, S. Joss, A.J.M. Blakes, K. Metcalfe, H. Kingston, M. Bertoli, R. Kneen, S.A. Lynch, I. Martínez Albaladejo, A.P. Moore, W.D. Jones, , E.B.E. Becker, and A.H. Németh. (2023). Detailed Analysis of ITPR1 Missense Variants Guides Diagnostics and Therapeutic Design. Mov Disord. [Epub: Ahead of Print]
Troczka, B.J., A.J. Williams, C. Bass, M.S. Williamson, L.M. Field, and T.G. Davies. (2015). Molecular cloning, characterisation and mRNA expression of the ryanodine receptor from the peach-potato aphid, Myzus persicae. Gene 556: 106-112.
Troczka, B.J., M.S. Williamson, L.M. Field, and T.G.E. Davies. (2017). Rapid selection for resistance to diamide insecticides in Plutella xylostella via specific amino acid polymorphisms in the ryanodine receptor. Neurotoxicology 60: 224-233.
Tunwell, R.E.A., C. Wickenden, B.M.A. Bertrand, V.I. Shevchenko, M.B. Walsh, P.D. Allen and F.A. Lai (1996). The human cardiac muscle ryanodine receptor-calcium release channel: identification, primary structure and topological analysis. Biochem. J. 318: 477-487.
Van Petegem, F. (2012). Ryanodine receptors: structure and function. J. Biol. Chem. 287: 31624-31632.
Walker, D.S., N.J. Gower, S. Ly, G.L. Bradley, and H.A. Baylis. (2002). Regulated disruption of inositol 1,4,5-trisphosphate signaling in Caenorhabditis elegans reveals new functions in feeding and embryogenesis. Mol. Biol. Cell 13: 1329-1337.
Walker, D.S., R.P. Vázquez-Manrique, N.J. Gower, E. Gregory, W.R. Schafer, and H.A. Baylis. (2009). Inositol 1,4,5-trisphosphate signalling regulates the avoidance response to nose touch in Caenorhabditis elegans. PLoS Genet 5: e1000636.
Walker, M.A., T. Kohl, S.E. Lehnart, J.L. Greenstein, W.J. Lederer, and R.L. Winslow. (2015). On the Adjacency Matrix of RyR2 Cluster Structures. PLoS Comput Biol 11: e1004521.
Wang, K.Y., X.Z. Jiang, G.R. Yuan, F. Shang, and J.J. Wang. (2015). Molecular Characterization, mRNA Expression and Alternative Splicing of Ryanodine Receptor Gene in the Brown Citrus Aphid, Toxoptera citricida (Kirkaldy). Int J Mol Sci 16: 15220-15234.
Wei, R., X. Wang, Y. Zhang, S. Mukherjee, L. Zhang, Q. Chen, X. Huang, S. Jing, C. Liu, S. Li, G. Wang, Y. Xu, S. Zhu, A.J. Williams, F. Sun, and C.C. Yin. (2016). Structural insights into Ca2+-activated long-range allosteric channel gating of RyR1. Cell Res 26: 977-994.
Wheeler, G.L. and C. Brownlee. (2008). Ca2+ signalling in plants and green algae--changing channels. Trends Plant Sci. 13: 506-514.
Wu, S., F. Wang, J. Huang, Q. Fang, Z. Shen, and G. Ye. (2013). Molecular and cellular analyses of a ryanodine receptor from hemocytes of Pieris rapae. Dev Comp Immunol 41: 1-10.
Wu, S.F., D.D. Zhao, J.M. Huang, S.Q. Zhao, L.Q. Zhou, and C.F. Gao. (2018). Molecular characterization and expression profiling of ryanodine receptor gene in the pink stem borer, Sesamia inferens (Walker). Pestic Biochem Physiol 146: 1-6.
Xia, R., T. Stangler and J.J. Abramson (2000). Skeletal muscle ryanodine receptor is a redox sensor with a well defined redox potential that is sensitive to channel modulators. J. Biol. Chem. 275: 36556-36561.
Xia, Y., X.H. Zhang, N. Yamaguchi, and M. Morad. (2024). Point mutations in RyR2 Ca2+-binding residues of human cardiomyocytes cause cellular remodelling of cardiac excitation contraction-coupling. Cardiovasc Res 120: 44-55.
Xu, L., D.D. Mowrey, V.R. Chirasani, Y. Wang, D.A. Pasek, N.V. Dokholyan, and G. Meissner. (2017). G4941K substitution in the pore-lining S6 helix of the skeletal muscle ryanodine receptor increases RyR1 sensitivity to cytosolic and luminal Ca2. J. Biol. Chem. [Epub: Ahead of Print]
Xu, L., Y. Wang, N. Yamaguchi, D.A. Pasek, and G. Meissner. (2008). Single channel properties of heterotetrameric mutant RyR1 ion channels linked to core myopathies. J. Biol. Chem. 283: 6321-6329.
Yamada, Y., J. Iemura, A. Kambara, N. Tateishi, Y. Kozaki, M. Yamada, J. Maruyama, and E. Azuma. (2023). Association of postoperative atrial fibrillation with higher dosing ratios of protamine-to-heparin. J Extra Corpor Technol 55: 23-29.
Yuan, G.R., K.Y. Wang, X. Mou, R.Y. Luo, W. Dou, and J.J. Wang. (2017). Molecular cloning, mRNA expression and alternative splicing of a ryanodine receptor gene from the citrus whitefly, Dialeurodes citri (Ashmead). Pestic Biochem Physiol 142: 59-66.
Yuan, G.R., W.Z. Shi, W.J. Yang, X.Z. Jiang, W. Dou, and J.J. Wang. (2014). Molecular characteristics, mRNA expression, and alternative splicing of a ryanodine receptor gene in the oriental fruit fly, Bactrocera dorsalis (Hendel). PLoS One 9: e95199.
Zalk, R. and A.R. Marks. (2017). Ca2+ Release Channels Join the ''Resolution Revolution''. Trends. Biochem. Sci. [Epub: Ahead of Print]
Zalk, R., O.B. Clarke, A. des Georges, R.A. Grassucci, S. Reiken, F. Mancia, W.A. Hendrickson, J. Frank, and A.R. Marks. (2015). Structure of a mammalian ryanodine receptor. Nature 517: 44-49.
Zhao, M., P. Li, X. Li, L. Zhang, R.J. Winkfein and S.R.W. Chen (1999). Molecular identification of the ryanodine receptor pore-forming segment. J. Biol. Chem. 274: 25971-25974.
Zissimopoulos, S. and F.A. Lai. (2005). Interaction of FKBP12.6 with the cardiac ryanodine receptor C-terminal domain. J. Biol. Chem. 280: 5475-5485.
Zuo, Y.Y., H.H. Ma, W.J. Lu, X.L. Wang, S.W. Wu, R. Nauen, Y.D. Wu, and Y.H. Yang. (2020). Identification of the ryanodine receptor mutation I4743M and its contribution to diamide insecticide resistance in Spodoptera exigua (Lepidoptera: Noctuidae). Insect Sci 27: 791-800.